Pathway: tetrahydrofolate biosynthesis
Organism: Acanthamoeba polyphaga mimivirus (APMV)

Class: Cofactor biosynthesis

Sub-pathway: 5,6,7,8-tetrahydrofolate from 7,8-dihydrofolate
Step 1 of 1: Bifunctional dihydrofolate reductase-thymidylate synthase, gene MIMI_R497, UniProt Q5UQG3, EC 1.5.1.3, 2.1.1.45
  (6S)-5,6,7,8-tetrahydrofolate + NADP(+) = 7,8-dihydrofolate + NADPH + H(+) [RHEA:15009]
  dUMP + (6R)-5,10-methylene-5,6,7,8-tetrahydrofolate = 7,8-dihydrofolate + dTMP [RHEA:12104]
